Pathway figure: Everolimus for the treatment of advanced pancreatic ductal adenocarcinoma (PDAC)
Paper: Everolimus for the treatment of advanced pancreatic ductal adenocarcinoma (PDAC). Hani M Babiker, et al. Expert Opin Investig Drugs. ;28(7):583-592. PMC6681663, F1
Candidate Homo sapiens genes, from OCR of the figure and alias matching: PDK1, PTEN, RICTOR, MTOR, RHEB, ELF4

Caption: The key signaling pathway that regulates mTORC1 and mTORC2 is depicted above. mTOR is activated by signaling through the PI3K pathway, regulating cell growth, and proliferation. PTEN, TSC1, and TSC2 act as negative regulators of the mTOR pathway and inhibition of the aforementioned leads to hyperactivation of mTOR. mTOR1 signaling requires activation of the adaptor protein raptor and mTORC2, which is insensitive to acute rapamycin treatment, requires activation of rictor protein. Multiple signals from growth factors, amino acids, cellular energy status, and stress are integrated into mTORC1. Activated mTORC1 plays a major role in promoting cell growth and proliferation by stimulating various anabolic processes including protein, lipid, nucleotide synthesis, and ribosome biogenesis, and inhibiting catabolic processes such as autophagy. mTORC2 is regulated by growth factors and although mechanisms are poorly defined, it has been linked to cytoskeleton.Abbv: IRS1:Insulin Receptor substrate 1; mTOR: mammalian target of rapamycin; PDK1: 3-phosphoinositide-dependent protein kinase 1; PTEN: Phosphatase and tensin homolog; PI3K: Phosphoinositide 3-kinase; TSC1: TSC Complex Subunit 1; TSC2 TSC Complex Subunit 2; RHEB: Ras homolog enriched in brain; S6K1: Ribosomal protein S6 kinase beta-1; eIF4: Eukaryotic initiation factor 4F; 4E-BP1: eIF4E-binding protein.
